A biochemical reaction

[Equation]
D-Arabinono-1,4-lactone + Oxygen <=> Dehydro-D-arabinono-1,4-lactone + Hydrogen peroxide

[Compounds]
- Oxygen (C00007, O2)
- Hydrogen peroxide (C00027, H2O2)
- D-Arabinono-1,4-lactone (C00652, C5H8O5)
- Dehydro-D-arabinono-1,4-lactone (C06316, C5H6O5)

[Substrate-product pairs]
- D-Arabinono-1,4-lactone / Dehydro-D-arabinono-1,4-lactone (RC00195)
- Oxygen / Hydrogen peroxide (RC02755)

[Pathways]
- Ascorbate and aldarate metabolism (map00053)
- Metabolic pathways (map01100)

This reaction is D-arabinono-1,4-lactone:oxygen oxidoreductase.
KEGG reaction R02715

[Enzymes]
- D-arabinono-1,4-lactone oxidase (EC 1.1.3.37)

[Orthologs]
- D-arabinono-1,4-lactone oxidase (ALO, K00107): budding yeast ALO1

[Cross-references]
- RHEA: 23759

[References]
- Kim ST et al. D-arabinose dehydrogenase and biosynthesis of erythroascorbic acid in Candida albicans. Biochim Biophys Acta 1297:1-8 (1996) PMID:8841374
